Drug: Cholestyramine resin (USP)
KEGG drug D02690
Also called: Colestyramine (JAN/INN); Questran (TN)

Properties:
Formula: (C12H18N. Cl)n

Efficacy:
Antihyperlipidemic, Bile acid sequestrant, Remover (active metabolite of leflunomide)

Diseases:
Hypercholesterolemia

Targets:
Bile acid

Class:
Hypolipidemic agent
DG01946  Hypolipidemic agent
DG01945  Bile acid sequestrant

Products:
CHOLESTYRAMINE (A-S Medication Solutions), CHOLESTYRAMINE (ANI Pharmaceuticals), CHOLESTYRAMINE (Ajanta Pharma Limited), CHOLESTYRAMINE (Bryant Ranch Prepack), CHOLESTYRAMINE (Bryant Ranch Prepack), CHOLESTYRAMINE (Bryant Ranch Prepack), CHOLESTYRAMINE (Bryant Ranch Prepack), CHOLESTYRAMINE (Cadila Healthcare Limited), CHOLESTYRAMINE (Cadila Healthcare Limited), CHOLESTYRAMINE (Eon Labs), QUESTRAN (Par Pharmaceutical), CHOLESTYRAMINE (Par Pharmaceutical), CHOLESTYRAMINE (TAGI Pharma), CHOLESTYRAMINE LIGHT (TAGI Pharma), CHOLESTYRAMINE (Upsher-Smith Laboratories), PREVALITE (Upsher-Smith Laboratories), CHOLESTYRAMINE (Zydus Pharmaceuticals (USA)), CHOLESTYRAMINE (Zydus Pharmaceuticals (USA)), CHOLESTYRAMINE LIGHT (Eon Labs), CHOLESTYRAMINE POWDER FOR SUSPENSION (Ascend Laboratories), CHOLEYSTYRAMINE LIGHT (Ascend Laboratories)

Classification:
Anatomical Therapeutic Chemical (ATC) classification > C CARDIOVASCULAR SYSTEM > C10 LIPID MODIFYING AGENTS > C10A LIPID MODIFYING AGENTS, PLAIN > C10AC Bile acid sequestrants > C10AC01 Colestyramine
USP drug classification > Cardiovascular Agents > Dyslipidemics, Other > Cholestyramine
Therapeutic category of drugs in Japan > 2  Agents affecting individual organs > 21  Cardiovascular agents > 218  Hyperlipidemia agents > 2189  Others
Therapeutic category of drugs in Japan > 3  Agents affecting metabolism > 39  Other agents affecting metabolism > 392  Antidotes > 3929  Others
Drug groups > Hypolipidemic agent > DG01946  Hypolipidemic agent > DG01945  Bile acid sequestrant
Drug classes > Cardiovascular agent > DG01946  Hypolipidemic agent

Comment:
Bile acid-binding resin, anion exchange resin
Therapeutic category: 2189 3929
ATC code: C10AC01
Product: D02690<JP/US>

Cross-references:
CAS: 11041-12-6
PubChem: 17396859
NIKKAJI: J427.997B
